# SCN2B
Type: protein
Organism: Homo sapiens
Identifier: O60939
Protein name: Sodium channel regulatory subunit beta-2

Targets:
1. SCN2B is a component of Nax cation channel complex SCN2B-SCN3B variant (complex). PMID 22992729
2. SCN2B is a component of Nax cation channel complex, SCN1B-SCN2B variant (complex). PMID 22992729